2-n-octyl-4-isothiazolin-3-one
Homo sapiens, Comparative Toxicogenomics Database, MeSH C035331

2-n-octyl-4-isothiazolin-3-one results in decreased activity of protein:
- DIO1, DIO2, DIO3 (PMID 30561685)

Effects on cell and tissue processes:
- 2-n-octyl-4-isothiazolin-3-one results in increased negative regulation of cell population proliferation, in HEK293 Cells (PMID 29555536)
